microRNA: sja-miR-61
Species: Homo sapiens
Database: miRTarBase
Content: experimentally tested microRNA to target interactions; genes are those of the organism named

Repressed targets with strong evidence (1):
- PGAM1 (phosphoglycerate mutase 1): Luciferase reporter assay, Western blotting, Immunohistochemistry (IHC), qRT-PCR; PMID 34221971
